erbstatin
Homo sapiens, Comparative Toxicogenomics Database, MeSH C048212

Effects on cell and tissue processes:
- erbstatin inhibits the reaction [tcdA protein, Clostridium difficile results in decreased filamentous actin], in Colon, Cell Line, Tumor (PMID 18381687)
- erbstatin inhibits the reaction [CXCL8 protein results in increased positive regulation of peptidyl-tyrosine autophosphorylation], in Jurkat Cells (PMID 22387535)
- erbstatin inhibits the reaction [[CXCL8 protein results in increased positive regulation of peptidyl-tyrosine autophosphorylation] which results in increased phosphorylation of LCK protein], in Jurkat Cells (PMID 22387535)
